Reaction: 1,2-Diacyl-sn-glycerol(20:5(5Z,8Z,11Z,14Z,17Z)/16:0) (MNXM1091563) + Digalactosyl-diacylglycerol(n-C16 1) (MNXM147087) = 1,2-Diacyl-3-O-galactosyl-sn-glycerol(20:5(5Z,8Z,11Z,14Z,17Z)/16:0) (MNXM1093377) + 1,2-Diacyl-3-beta-D-galactosyl-sn-glycerol (n-C16 1) (MNXM146469)
Not balanced or not checked.
Compounds:
- 1,2-Diacyl-sn-glycerol(20:5(5Z,8Z,11Z,14Z,17Z)/16:0) (MNXM1091563; biggM:12dgr205n3160)
- Digalactosyl-diacylglycerol(n-C16 1) (MNXM147087; biggM:dgdg161)
- 1,2-Diacyl-3-O-galactosyl-sn-glycerol(20:5(5Z,8Z,11Z,14Z,17Z)/16:0) (MNXM1093377; biggM:mgdg205n3160)
- 1,2-Diacyl-3-beta-D-galactosyl-sn-glycerol (n-C16 1) (MNXM146469; biggM:mgdg161)

The same reaction in each source database:
- BiGG: 1,2-Diacyl-sn-glycerol(20:5(5Z,8Z,11Z,14Z,17Z)/16:0) + Digalactosyl-diacylglycerol(n-C16 1) = 1,2-Diacyl-3-beta-D-galactosyl-sn-glycerol (n-C16 1) + 1,2-Diacyl-3-O-galactosyl-sn-glycerol(20:5(5Z,8Z,11Z,14Z,17Z)/16:0)

Names: Galactolipid galactosyltransferase(16:1(9Z)/16:1(9Z))

Source identifiers: BiGG GGGT_HDE_HDE_7_h
MetaNetX MNXR157656
